Reaction: (5R)-hydroxy-beta-trans-bergamotene (MNXM1378107) + [Oxidized NADPH---hemoprotein reductase] (MNXM729103) + H2O (WATER) = (+)-exo-beta-bergamotene (MNXM30107) + [Reduced NADPH---hemoprotein reductase] (MNXM728239) + O2 (MNXM735438)
Not balanced or not checked.
Compounds:
- (5R)-hydroxy-beta-trans-bergamotene (MNXM1378107; chebi:193167), C15H24O, charge 0, SMILES C=C1CC[C@@]2(O)C[C@@H]1[C@]2(C)CCC=C(C)C
- [Oxidized NADPH---hemoprotein reductase] (MNXM729103; keggC:C03161)
- H2O (WATER; mnx:WATER), H2O, charge 0, SMILES [H]O[H]
- (+)-exo-beta-bergamotene (MNXM30107; chebi:193166), C15H24, charge 0, SMILES C=C1CC[C@H]2C[C@@H]1[C@]2(C)CCC=C(C)C
- [Reduced NADPH---hemoprotein reductase] (MNXM728239; keggC:C03024)
- O2 (MNXM735438; chebi:15379), O2, charge 0, SMILES O=O

The same reaction in each source database:
- KEGG: (+)-exo-beta-Bergamotene + [Reduced NADPH---hemoprotein reductase] + Oxygen <=> (5R)-Hydroxy-(+)-exo-beta-bergamotene + [Oxidized NADPH---hemoprotein reductase] + H2O

Names: 5-dehydro-6-demethoxyfumagillol synthase
EC numbers: 1.14.14.184 (5-dehydro-6-demethoxyfumagillol synthase)
Source identifiers: KEGG R13118
MetaNetX MNXR199180
